glrx2 (ZFIN:ZDB-GENE-040718-101)
GO-CAM causal activity model. Organism: Danio rerio.

Annotated activities:
- glrx2 acts causally upstream of or within central nervous system development [PMID 22139372]
- glrx2 acts causally upstream of or within protein deglutathionylation [PMID 24944912]
- glrx2 acts causally upstream of or within vasculature development [PMID 24277839]
- glrx2 acts causally upstream of or within neural crest cell migration [PMID 24944912]
- glrx2 acts causally upstream of or within heart formation [PMID 24944912]
- glrx2 acts causally upstream of or within neural crest cell migration involved in heart formation [PMID 24944912]
- glrx2 has oxidoreductase activity [PMID 22139372]
Other statements:
- glrx2 (located in cytosol) [PMID 22139372]